Pathway: Secondary metabolite biosynthesis
Organism: Fungal sp. (strain ATCC 74256)

Class: Secondary metabolite biosynthesis

Member: Highly reducing polyketide synthase phiA, gene phiA, UniProt A0A348HAX6, EC 2.3.1.-
  Cofactors: pantetheine 4'-phosphate
  Function: Highly reducing polyketide synthase; part of the gene cluster that mediates the biosynthesis of the antihypercholesterolemic agents phomoidrides which are dimeric anhydrides (PubMed:26558485). The pathway begins with the highly reducing polyketide synthase phiA that catalyzes the formation of a C12-fatty acyl-ACP, starting from one acetate and 5 malonate units (PubMed:26558485). The hydrolase phiM is involved in the release of the C12-fatty acyl chain from phiA. The alkylcitrate synthase (ACS) phiJ and the alkylcitrate dehydratase (ACDH) phiI then give rise to decarboxylated monomeric anhydrides by coupling the C12-fatty acyl chain with oxalacetic acid. The cyclase phiC is responsible for the dimerization of the monomeric anhydrides which leads to the production of prephomoidride that contains the characteristic bicyclo[4.3.1]deca-1,6-diene system of phomoidrides. Iterative oxidation catalyzed by the alpha-ketoglutarate-dependent dioxygenase phiK produced then phomoidride A. Finally, the methyltransferase phiE converts phomoidride A to phomoidride B via an acetalization reaction. The phosphatidylethanolamine-binding protein phiB and phiN are not essential for dimerization and their functions have still to be determined (Probable).
  Evidence for the pathway: experimental (PMID:26558485)
Member: Dimerizing cyclase phiC, gene phiC, UniProt A0A348HAX8, EC 5.-.-.-
  2 [4-(deca-1,8-diyl)-2,5-dioxo-2,5-dihydro-3-furanyl]acetate + H(+) => 2-[(1R,8S,14R,15R)-11-hydroxy-14,15-bis[(6E)-oct-6-en-1-yl]-3,5,9-trioxo-4,10-dioxatetracyclo[9.4.0.0(2,6).0(8,12)]pentadeca-2(6),12-dien-8-yl]acetate + CO2 [RHEA:77651] PMID:36374185
  Function: Dimerizing cyclase; part of the gene cluster that mediates the biosynthesis of the antihypercholesterolemic agents phomoidrides which are dimeric anhydrides (PubMed:26558485). Within the pathway, phiC produces the bicyclo[4.3.1]deca-1,6-diene core of phomoidrides via the dimerization of the monomeric anhydrides leading to prephomoidride (Probable). The pathway begins with the highly reducing polyketide synthase phiA that catalyzes the formation of a C12-fatty acyl-ACP, starting from one acetate and 5 malonate units. The hydrolase phiM is involved in the release of the C12-fatty acyl chain from phiA. The alkylcitrate synthase (ACS) phiJ and the alkylcitrate dehydratase (ACDH) phiI then give rise to decarboxylated monomeric anhydrides by coupling the C12-fatty acyl chain with oxalacetic acid. The cyclase phiC is responsible for the dimerization of the monomeric anhydrides which leads to the production of prephomoidride that contains the characteristic bicyclo[4.3.1]deca-1,6-diene system of phomoidrides. Iterative oxidation catalyzed by the alpha-ketoglutarate-dependent dioxygenase phiK produced then phomoidride A. Finally, the methyltransferase phiE converts phomoidride A to phomoidride B via an acetalization reaction. The phosphatidylethanolamine-binding protein phiB and phiN are not essential for dimerization and their functions have still to be determined (Probable).
  Evidence for the pathway: curator inference (PMID:36374185)
Member: O-methyltransferase phiE, gene phiE, UniProt A0A348HAY0, EC 2.1.3.-
  phomoidride A + S-adenosyl-L-methionine => (-)-phomoidride B + methanol + S-adenosyl-L-homocysteine + H(+) [RHEA:77659] PMID:36374185
  Function: O-methyltransferase; part of the gene cluster that mediates the biosynthesis of the antihypercholesterolemic agents phomoidrides which are dimeric anhydrides (PubMed:26558485). Within the pathway, phiE catalyzes the acetalization reaction that converts phomoidride A to phomoidride B (Probable). The pathway begins with the highly reducing polyketide synthase phiA that catalyzes the formation of a C12-fatty acyl-ACP, starting from one acetate and 5 malonate units. The hydrolase phiM is involved in the release of the C12-fatty acyl chain from phiA. The alkylcitrate synthase (ACS) phiJ and the alkylcitrate dehydratase (ACDH) phiI then give rise to decarboxylated monomeric anhydrides by coupling the C12-fatty acyl chain with oxalacetic acid. The cyclase phiC is responsible for the dimerization of the monomeric anhydrides which leads to the production of prephomoidride that contains the characteristic bicyclo[4.3.1]deca-1,6-diene system of phomoidrides. Iterative oxidation catalyzed by the alpha-ketoglutarate-dependent dioxygenase phiK produced then phomoidride A. Finally, the methyltransferase phiE converts phomoidride A to phomoidride B via an acetalization reaction. The phosphatidylethanolamine-binding protein phiB and phiN are not essential for dimerization and their functions have still to be determined (Probable).
  Evidence for the pathway: curator inference (PMID:36374185)
Member: Alkylcitrate dehydratase phiI, gene phiI, UniProt A0A348HAY4, EC 4.2.1.-
  (4E,11E)-2-hydroxytrideca-4,11-dien-1,2,3-tricarboxylate + 2 H(+) => [4-(deca-1,8-diyl)-2,5-dioxo-2,5-dihydro-3-furanyl]acetate + 2 H2O [RHEA:77755] PMID:26558485
  Function: Alkylcitrate dehydratase; part of the gene cluster that mediates the biosynthesis of the antihypercholesterolemic agents phomoidrides which are dimeric anhydrides (PubMed:26558485). Within the pathway, the alkylcitrate synthase (ACS) phiJ and the alkylcitrate dehydratase (ACDH) phiI produce the decarboxylated monomeric anhydrides by coupling the C12-fatty acyl product from phiA with oxalacetic acid (PubMed:26558485). The pathway begins with the highly reducing polyketide synthase phiA that catalyzes the formation of a C12-fatty acyl-ACP, starting from one acetate and 5 malonate units. The hydrolase phiM is involved in the release of the C12-fatty acyl chain from phiA. The alkylcitrate synthase (ACS) phiJ and the alkylcitrate dehydratase (ACDH) phiI then give rise to decarboxylated monomeric anhydrides by coupling the C12-fatty acyl chain with oxalacetic acid. The cyclase phiC is responsible for the dimerization of the monomeric anhydrides which leads to the production of prephomoidride that contains the characteristic bicyclo[4.3.1]deca-1,6-diene system of phomoidrides. Iterative oxidation catalyzed by the alpha-ketoglutarate-dependent dioxygenase phiK produced then phomoidride A. Finally, the methyltransferase phiE converts phomoidride A to phomoidride B via an acetalization reaction. The phosphatidylethanolamine-binding protein phiB and phiN are not essential for dimerization and their functions have still to be determined (Probable).
  Evidence for the pathway: experimental (PMID:26558485)
Member: Alkylcitrate synthase phiJ, gene phiJ, UniProt A0A348HAY5, EC 2.3.3.-
  (2E,10E)-dode-2,10-dicenoyl-CoA + oxaloacetate + H2O => (4E,11E)-2-hydroxytrideca-4,11-dien-1,2,3-tricarboxylate + CoA + H(+) [RHEA:77751] PMID:26558485
  Evidence for the pathway: experimental (PMID:26558485)
Member: Alpha-ketoglutarate-dependent dioxygenase phiK, gene phiK, UniProt A0A348HAY6, EC 1.-.-.-
  2-[(1R,8S,14R,15R)-11-hydroxy-14,15-bis[(6E)-oct-6-en-1-yl]-3,5,9-trioxo-4,10-dioxatetracyclo[9.4.0.0(2,6).0(8,12)]pentadeca-2(6),12-dien-8-yl]acetate + 3 2-oxoglutarate + 3 O2 => phomoidride A + 3 succinate + 3 CO2 + H2O [RHEA:77655] PMID:36374185
  Function: Alpha-ketoglutarate-dependent dioxygenase; part of the gene cluster that mediates the biosynthesis of the antihypercholesterolemic agents phomoidrides which are dimeric anhydrides (PubMed:26558485). Within the pathway, phiK is responsible for the iterative oxidation necessary to convert prephomoidride to phomoidride A (Probable). The pathway begins with the highly reducing polyketide synthase phiA that catalyzes the formation of a C12-fatty acyl-ACP, starting from one acetate and 5 malonate units. The hydrolase phiM is involved in the release of the C12-fatty acyl chain from phiA. The alkylcitrate synthase (ACS) phiJ and the alkylcitrate dehydratase (ACDH) phiI then give rise to decarboxylated monomeric anhydrides by coupling the C12-fatty acyl chain with oxalacetic acid. The cyclase phiC is responsible for the dimerization of the monomeric anhydrides which leads to the production of prephomoidride that contains the characteristic bicyclo[4.3.1]deca-1,6-diene system of phomoidrides. Iterative oxidation catalyzed by the alpha-ketoglutarate-dependent dioxygenase phiK produced then phomoidride A. Finally, the methyltransferase phiE converts phomoidride A to phomoidride B via an acetalization reaction. The phosphatidylethanolamine-binding protein phiB and phiN are not essential for dimerization and their functions have still to be determined (Probable).
  Evidence for the pathway: curator inference (PMID:36374185)
Member: Hydrolase phiM, gene phiM, UniProt A0A348HAY8, EC 3.1.2.-
  Function: Hydrolase; part of the gene cluster that mediates the biosynthesis of the antihypercholesterolemic agents phomoidrides which are dimeric anhydrides (PubMed:26558485). Within the pathway, phiM releases the C12-fatty acyl chain from phiA (Probable). The pathway begins with the highly reducing polyketide synthase phiA that catalyzes the formation of a C12-fatty acyl-ACP, starting from one acetate and 5 malonate units. The hydrolase phiM is involved in the release of the C12-fatty acyl chain from phiA. The alkylcitrate synthase (ACS) phiJ and the alkylcitrate dehydratase (ACDH) phiI then give rise to decarboxylated monomeric anhydrides by coupling the C12-fatty acyl chain with oxalacetic acid. The cyclase phiC is responsible for the dimerization of the monomeric anhydrides which leads to the production of prephomoidride that contains the characteristic bicyclo[4.3.1]deca-1,6-diene system of phomoidrides. Iterative oxidation catalyzed by the alpha-ketoglutarate-dependent dioxygenase phiK produced then phomoidride A. Finally, the methyltransferase phiE converts phomoidride A to phomoidride B via an acetalization reaction. The phosphatidylethanolamine-binding protein phiB and phiN are not essential for dimerization and their functions have still to be determined (Probable).
  Evidence for the pathway: curator inference (PMID:36374185)
